Pathway figure: Protein-protein interaction network of NFY and associated genes
Paper: Lipid metabolic pathways as lung cancer therapeutic targets: A computational study. KOJIRO YANO. Int J Mol Med. 2012 Apr;29(4):519-529. PMC3573709, F3
Text mining of the figure suggests these Homo sapiens genes: NHS, NASP, UNG, MSH2, MYC

Caption: Protein-protein interaction network of NFY and associated genes. Yellow, green and pink nodes are NFY genes, genes correlated with NFY and mevalonate pathway genes, and genes with known protein-protein interactions with NFY genes or NFY-correlated genes. Red round rectangles are ‘hub’ genes (please see the main text). The red circles are subnets 1 and 2; these are shown on a larger scale in and , respectively.
